Amino-acid degradation in Danio rerio (Zebrafish) (Brachydanio rerio)

Class: Amino-acid degradation

Member: 2-oxoadipate dehydrogenase complex component E1, gene dhtkd1, UniProt Q5PRA2, EC 1.2.4.-
  N(6)-[(R)-lipoyl]-L-lysyl-[protein] + 2-oxoadipate + H(+) => N(6)-[(R)-S(8)-glutaryldihydrolipoyl]-L-lysyl-[protein] + CO2 [RHEA:69576]
  Cofactors: thiamine diphosphate
  Location: Mitochondrion
  Evidence for the pathway: by similarity
